Regulon: PdxR regulon
Species: Kocuria rhizophila DC2201
Database: RegPrecise 3
Biological process: Pyridoxine biosynthesis
Effector: Pyridoxal-5-phosphate
Regulator family: GntR/MocR
Regulator locus tag: KRH_01150
Regulog: PdxR - Micrococcineae
Regulator type: Transcription factor
Regulation mode: activator
Size: 2 genes in 1 operons
Method: comparative genomics reconstruction; positions are relative to the first gene's start codon

Regulated operons:
Operon pdxS-pdxT
  Site: CATCTGGACC-(14)-ATTATGGCCC-(7)-GGACCACTTC at -71 (score 8.7)
  pdxS (KRH_01130): Pyridoxine biosynthesis glutamine amidotransferase, synthase subunit (EC 2.4.2.-)
  pdxT (KRH_01120): Pyridoxine biosynthesis glutamine amidotransferase, glutaminase subunit (EC 2.4.2.-)
